octyl beta-D-glucose + chenodeoxycholate = beta-D-glucosyl-(1->3)-O-chenodeoxycholate + octan-1-ol
Rhea reaction RHEA:59108

Left side:
- octyl beta-D-glucose [octyl β-D-glucopyranoside]: CHEBI:41128; formula C14H28O6, charge 0; SMILES CCCCCCCCO[C@@H]1O[C@H](CO)[C@@H](O)[C@H](O)[C@H]1O
- chenodeoxycholate: CHEBI:36234; formula C24H39O4, charge -1; SMILES C[C@H](CCC(=O)[O-])[C@H]1CC[C@H]2[C@@H]3[C@H](O)C[C@@H]4C[C@H](O)CC[C@]4(C)[C@H]3CC[C@]12C
Right side:
- beta-D-glucosyl-(1->3)-O-chenodeoxycholate [chenodeoxycholate-3-O-β-D-glucoside(1−)]: CHEBI:142610; formula C30H49O9, charge -1; SMILES C[C@H](CCC(=O)[O-])[C@H]1CC[C@H]2[C@@H]3[C@H](O)C[C@@H]4C[C@H](O[C@@H]5O[C@H](CO)[C@@H](O)[C@H](O)[C@H]5O)CC[C@]4(C)[C@H]3CC[C@]12C
- octan-1-ol: CHEBI:16188; formula C8H18O, charge 0; SMILES CCCCCCCCO
Reaction SMILES (left to right): CCCCCCCCO[C@@H]1O[C@H](CO)[C@@H](O)[C@H](O)[C@H]1O.[H][C@@]12C[C@H](O)CC[C@]1(C)[C@@]1([H])CC[C@@]3(C)[C@@]([H])(CC[C@]3([H])[C@H](C)CCC(=O)[O-])[C@]1([H])[C@H](O)C2>>[H][C@@]12C[C@H](O[C@@H]3O[C@H](CO)[C@@H](O)[C@H](O)[C@H]3O)CC[C@]1(C)[C@@]1([H])CC[C@@]3(C)[C@@]([H])(CC[C@]3([H])[C@H](C)CCC(=O)[O-])[C@]1([H])[C@H](O)C2.CCCCCCCCO
Status: approved, chemically balanced.

Enzymes curated in Swiss-Prot (3 proteins, 3 organisms):
- Homo sapiens (Human): GBA2, Non-lysosomal glucosylceramidase (Q9HCG7; physiological direction left-to-right; experimental; PMID:9111029)
- Mus musculus (Mouse): Gba2, Non-lysosomal glucosylceramidase (Q69ZF3; physiological direction left-to-right; by similarity)
- Rattus norvegicus (Rat): Gba2, Non-lysosomal glucosylceramidase (Q5M868; physiological direction left-to-right; by similarity)

Literature: PMID:6239286, PMID:17080196
